# Hypomelanosis of Ito
KEGG disease H00885
Also called: Pigmentary mosaicism
Category: Skin disease

Hypomelanosis of Ito is a neurocutaneous syndrome with hypopigmented whorls of skin along the Blaschko lines associated with other congenital defects of central nervous system, the eye, and skeletal system. The hypomelanotic lesions are present at birth or usually appear in the first year of life. Hypomelanosis of Ito includes many different states of chromosomal mosaicism.

Genes:
* chromosomal mosaicism

Classification:
* Human diseases in ICD-11 classification > 14 Diseases of the skin > Genetic and developmental disorders affecting the skin > EC23  Genetic disorders of skin pigmentation

Cross-references:
* ICD-11: EC23.2Y
* MeSH: D010859
* OMIM: 300337

References:
* Passeron T et al. Genetic disorders of pigmentation. Clin Dermatol 23:56-67 (2005) doi:10.1016/j.clindermatol.2004.09.013
* Torchia D. Mosaic pigmentation disorders and associated syndromes. J Dermatol 39:414-5 (2012) doi:10.1111/j.1346-8138.2011.01337.x
